MIBiG BGC0001395: teichomycin A1

Organism: Actinoplanes teichomyceticus (NCBI taxon 1867)
Biosynthetic class: other
Locus: KU726098.1
Annotation: completeness unknown, quality questionable.

Compounds
- teichomycin A1: bioactivity: antibacterial

Genes, in cluster order
- tchmD5 (ANQ31704.1): ABC transporter. predicted role: transport
- tchmJ5 (ANQ31705.1): ABC transporter. predicted role: transport
- tchmE5 (ANQ31706.1): UDP-glucose 4-epimerase. predicted role: biosynthetic, additional; domain order NAD_binding_4
- tchmF5 (ANQ31707.1): asparagin synthetase. predicted role: biosynthetic, additional; domains GATase_7, Asn_synthase
- tchmGT1 (ANQ31708.1): glycosyltransferase
- tchmY (ANQ31709.1): prenylcyclase
- tchmO5 (ANQ31710.1): prenylsynthetase. predicted role: biosynthetic; domains MoeO5
- tchmK5 (ANQ31711.1): SAM methyl-cobalamin dependent methyltransferase. predicted role: biosynthetic, additional; domains PF04055
- tchmGT5 (ANQ31712.1): glycosyltransferase. predicted role: biosynthetic; domains moeGT
- tchmGT4 (ANQ31713.1): glycosyltransferase. predicted role: biosynthetic; domains Glycos_transf_2, moeGT
- tchmM5 (ANQ31714.1): carbomoyltransferase. predicted role: biosynthetic, additional; domains Carbam_trans_N
- tchmN5 (ANQ31715.1): prenyltransferase
- tchmH5 (ANQ31716.1): asparagoine synthetase. predicted role: biosynthetic, additional; domains GATase_7, Asn_synthase
- tchmGT2 (ANQ31717.1): glycosyltransferase. predicted role: biosynthetic, additional; domains Glycos_transf_2
- tchmGT3 (ANQ31718.1): glycosyltransferase. predicted role: biosynthetic, additional; domains Glycos_transf_2
- tchmZ (ANQ31719.1): polyprenyl synthetase. predicted role: biosynthetic, additional
- tchmX5 (ANQ31720.1): ABC transporter
- tchmP5 (ANQ31721.1): ABC transporter ATPase. predicted role: transport

References: PMID 27344593